Pathway figure: Cytosolic glucose enters glycolysis and pentose phosphate pathways
Paper: Influence of metabolic syndrome on the relationship between fatty acids and the selected parameters in men with benign prostatic hyperplasia. Katarzyna Grzesiak, et al. Aging (Albany NY). 2019 Mar 15;11(5):1524-1536. PMC6428091, Figure 1
Automatic matches of the figure's words to Homo sapiens gene names (unchecked): PEX3, G6PD, GPD1, LPA, PEX10, FAS, GLA, EDA

Caption: Cytosolic glucose enters glycolysis and pentose phosphate pathways. Pyruvate enters mitochondria where it is converted into acetyl-CoA then used in TCA cycle. Excess citrate is transported from the mitochondria into cytosol. ATP citrate lyase (ACL) converts the cytosolic citrate into acetyl-CoA that is converted into malonyl-CoA by acetyl-CoA carboxylase (ACC), the first committing step of fatty acid (FA) synthesis. After FA synthesis, triacylglycerol (TAG) is synthesized in the endoplasmic reticulum (ER) via Kennedy pathway and then accumulated in lipid bodies (LB). Acyl-CoA is used for acylation of glycerol-3- phosphate to form lysophosphatidic acid (LPA) that is further acylated to form phosphatidicacid (PA). PA is dephosphorylated to form diacylglycerol (DAG), which is then acylated to produce TAG catalyzed by DAG acyltransferase (DGAT). TAG can also be synthesized by phospholipid (PL):DAG acyltransferase (PDAT) using PL and DAG as substrates. Ex novo FA accumulation also uses Kennedy pathway. FA is metabolized by β- oxidation pathway in peroxisome. Abbreviations: 6PGL, 6-Phosphogluconolactonase; 6PDG, 6-Phosphogluconate dehydrogenase; α-KG, alpha-ketoglutarate; DHAP, dihydroxyacetone phosphate; FAT1, FAT Atypical Cadherin 1; G3P, glyceraldehyde3-phosphate; G6PD, glucose-6-phosphate dehydrogenase; GPD1, glycerol-3-phosphate dehydrogenase; GUT2, glycerol-kinase; Mfe1, multifunctional enzyme 1; ME, malic enzyme; OAA, oxaloacetate; PEP, phosphoenolpyruvate; Pex3 and Pex10, peroxisome biogenesis factor 3 and 10, respectively; Pox1 to Pox6, acyl-CoA oxidases 1–6, respectively; TGL3 and TGL4, TAG lipase 3 and 4, respectively; PYC, pyruvatecarboxylase; TCA, tricarboxylic acid cycle. Yellow box: schematic diagram of aerobic pathways for ω-3 and ω-6 FA biosynthesis. Abbreviations: C16E, EL1, C20E and D9E are C16/C18, C18, C20/C22, Δ-9 elongases, respectively. D4D, D5D, D6D, D8D, D9D, D12D, D15D and D17D are Δ-4, Δ-5, Δ-6, Δ-8, Δ-9, Δ-12, Δ-15, and Δ-17 desaturases, respectively.
